Pathway figure: CoQ6biosynthetic pathway in S
Paper: Chromatin-remodeling SWI/SNF complex regulates coenzyme Q6 synthesis and a metabolic shift to respiration in yeast. Agape M. Awad, et al. J Biol Chem. 2017 Sep 8;292(36):14851-14866. PMC5592666, F2
Candidate Homo sapiens genes, from OCR of the figure and alias matching: COQ6, COG7, COQ3, COQ2, COQ7

Caption: CoQ6biosynthetic pathway in S. cerevisiae and role of Ptc7s isoform on Coq7 phosphorylation and function. A, schematic of CoQ6biosynthetic pathway in yeast using 4HB as a ring precursor, ultimately forming the reduced CoQ6H2 product in vivo. The question marks above the decarboxylation and second hydroxylation steps denote that the enzyme(s) responsible is still unknown. B, schematic of the CoQ6biosynthetic pathway in yeast. The proposed function of Ptc7s as a mitochondrial phosphatase modulating Coq7 activity is indicated. Ptc7ns has been localized to nuclear membrane. The gray bars represent the exon regions of the RNA, and the thin gray line represents the intron region of the RNA. The pink-colored regions represent the predicted 38-amino acid mitochondrial targeting sequence (MTS) of the protein, the yellow region represents the 31-amino acid intron of the protein (which interrupts the MTS after amino acid 19, hence spanning from amino acid 20 to 50), and the blue region depicts the mature and spliced polypeptide, which spans from amino acid 51 to 374 ().
